Pathway figure: mTORC1 signaling governs hematopoietic stem cell quiescence
Paper: mTORC1 signaling governs hematopoietic stem cell quiescence. Boyi Gan, et al. Cell Cycle. ;8(7):1003-1006. PMC2743144, F1
Candidate Homo sapiens genes, from OCR of the figure and alias matching: PTEN, RHEB, FBXW7, PML

Caption: mTORC1 functions to integrates various upstream signaling pathways to regulate protein synthesis and cell growth. mTORC1 hyper-activation resulting from inactivation of PTEN, TSC1, PML and potentially Fbxw7 (all highlighted in box), drives HSC from quiescent state and leads to subsequent HSC exhaustion. Akt promotes mTORC1 activation and inhibits FoxO transcriptional factors. FoxOs (highlighted in box) function to maintain HSC quiescence through suppression of reactive oxygen species (ROS). For simplicity and for the focus of this review, several components of mTORC1 pathway, such as AMPK, REDD1, are not shown in this figure.
